PTTG1IP (Homo sapiens): relations recorded in PhosphoSitePlus

PTTG1IP has its phosphorylation controlled by SRC [PMID 17016520, 17360941, 17389395, 18083107, 18180459, 19534553 and 28 more].